Eci3 (MGI:MGI:1916373)
GO-CAM causal activity model. Organism: Mus musculus.

Annotated activities:
- Eci3 has delta(3)-delta(2)-enoyl-CoA isomerase activity [direct assay: PMID 24344334]
- Eci3 acts causally upstream of or within fatty acid beta-oxidation [curator inference: PMID 24344334]
Other statements:
- Eci3 (located in peroxisome (part of metanephros)) [direct assay: PMID 24344334]